Equation: N-terminal L-arginyl-[protein] + L-leucyl-tRNA(Leu) = N-terminal L-leucyl-L-arginyl-[protein] + tRNA(Leu) + H(+)
Participants:
- N-terminal L-arginyl-[protein]: GENERIC:12673; reactive part L-arginyl group (CHEBI:64719)
- L-leucyl-tRNA(Leu): GENERIC:9622; reactive part 3'-(L-leucyl)adenylyl group (CHEBI:78494)
- N-terminal L-leucyl-L-arginyl-[protein]: GENERIC:12672; reactive part N-terminal L-leucyl-L-arginine residue (CHEBI:133044)
- tRNA(Leu): GENERIC:9613; reactive part AMP 3'-end residue (CHEBI:78442)
- H(+) [hydron]: CHEBI:15378; formula H, charge 1; SMILES [H+]
Reaction SMILES (left to right): *C(=O)[C@@H]([NH3+])CCCNC(N)=[NH2+].*P(=O)([O-])OC[C@H]1O[C@@H](N2C=NC3=C(N)N=CN=C32)[C@H](O)[C@@H]1OC(=O)[C@@H]([NH3+])CC(C)C>>*C(=O)[C@H](CCCNC(N)=[NH2+])NC(=O)[C@@H]([NH3+])CC(C)C.*P(=O)([O-])OC[C@H]1O[C@@H](N2C=NC3=C(N)N=CN=C32)[C@H](O)[C@@H]1O.[H+]
Status: approved, chemically balanced.

Enzymes curated in Swiss-Prot (305 proteins, 305 organisms):
- Acetivibrio thermocellus (strain ATCC 27405 / DSM 1237 / JCM 9322 / NBRC 103400 / NCIMB 10682 / NRRL B-4536 / VPI 7372) (Clostridium thermocellum): aat (A3DES1; by sequence model)
- Acinetobacter baylyi (strain ATCC 33305 / BD413 / ADP1): aat (Q6FDS1; by sequence model)
- Aeromonas hydrophila subsp. hydrophila (strain ATCC 7966 / DSM 30187 / BCRC 13018 / CCUG 14551 / JCM 1027 / KCTC 2358 / NCIMB 9240 / NCTC 8049): aat (A0KJE0; by sequence model)
- Afipia carboxidovorans (strain ATCC 49405 / DSM 1227 / KCTC 32145 / OM5) (Oligotropha carboxidovorans): aat (B6JH85; by sequence model)
- Agrobacterium fabrum (strain C58 / ATCC 33970) (Agrobacterium tumefaciens (strain C58)): aat (Q8UFR8; by sequence model)
- Akkermansia muciniphila (strain ATCC BAA-835 / DSM 22959 / JCM 33894 / BCRC 81048 / CCUG 64013 / CIP 107961 / Muc): aat (B2UNS0; by sequence model)
- Albidiferax ferrireducens (strain ATCC BAA-621 / DSM 15236 / T118) (Rhodoferax ferrireducens): aat (Q21VY7; by sequence model)
- Alcanivorax borkumensis (strain ATCC 700651 / DSM 11573 / NCIMB 13689 / SK2): aat (Q0VQ12; by sequence model)
- Aliivibrio fischeri (strain ATCC 700601 / ES114) (Vibrio fischeri): aat (Q5E3Y9; by sequence model)
- Aliivibrio fischeri (strain MJ11) (Vibrio fischeri): aat (B5FG61; by sequence model)
- Aliivibrio salmonicida (strain LFI1238) (Vibrio salmonicida (strain LFI1238)): aat (B6EIX7; by sequence model)
- Alkalilimnicola ehrlichii (strain ATCC BAA-1101 / DSM 17681 / MLHE-1): aat (Q0A7X8; by sequence model)
- Anaeromyxobacter dehalogenans (strain 2CP-C): aat (Q2IP38; by sequence model)
- Anaeromyxobacter dehalogenans (strain ATCC BAA-258 / DSM 21875 / 2CP-1): aat (B8JDV1; by sequence model)
- Anaeromyxobacter sp. (strain Fw109-5): aat (A7H8K2; by sequence model)
- Anaeromyxobacter sp. (strain K): aat (B4UEC9; by sequence model)
- Aromatoleum aromaticum (strain DSM 19018 / LMG 30748 / EbN1) (Azoarcus sp. (strain EbN1)): aat (Q5P1A7; by sequence model)
- Azoarcus olearius: aat (A1K7M0; by sequence model)
- Azotobacter vinelandii (strain DJ / ATCC BAA-1303): aat (C1DKZ4; by sequence model)
- Bordetella avium (strain 197N): aat (Q2KW47; by sequence model)
- Bordetella bronchiseptica (strain ATCC BAA-588 / NCTC 13252 / RB50) (Alcaligenes bronchisepticus): aat (Q7WGE6; by sequence model)
- Bordetella parapertussis (strain 12822 / ATCC BAA-587 / NCTC 13253): aat (Q7W4W8; by sequence model)
- Bordetella petrii (strain ATCC BAA-461 / DSM 12804 / CCUG 43448 / CIP 107267 / Se-1111R): aat (A9I8M6; by sequence model)
- Bradyrhizobium diazoefficiens (strain JCM 10833 / BCRC 13528 / IAM 13628 / NBRC 14792 / USDA 110): aat (Q89MA7; by sequence model)
- Bradyrhizobium sp. (strain BTAi1 / ATCC BAA-1182): aat (A5EJD2; by sequence model)
- Bradyrhizobium sp. (strain ORS 278): aat (A4YTQ2; by sequence model)
- Brucella abortus (strain 2308): aat (Q2YNP4; by sequence model)
- Brucella abortus (strain S19): aat (B2S5D7; by sequence model)
- Brucella abortus biovar 1 (strain 9-941): aat (Q57DK4; by sequence model)
- Brucella anthropi (strain ATCC 49188 / DSM 6882 / CCUG 24695 / JCM 21032 / LMG 3331 / NBRC 15819 / NCTC 12168 / Alc 37) (Ochrobactrum anthropi): aat (A6X187; by sequence model)
- Brucella melitensis biotype 1 (strain ATCC 23456 / CCUG 17765 / NCTC 10094 / 16M): aat (P0A4S7; by sequence model)
- Brucella melitensis biotype 2 (strain ATCC 23457): aat (C0RIN8; by sequence model)
- Brucella suis biovar 1 (strain 1330): aat (P0A4S8; by sequence model)
- Burkholderia ambifaria (strain ATCC BAA-244 / DSM 16087 / CCUG 44356 / LMG 19182 / AMMD) (Burkholderia cepacia (strain AMMD)): aat (Q0BFQ8; by sequence model)
- Burkholderia ambifaria (strain MC40-6): aat (B1YPI8; by sequence model)
- Burkholderia cenocepacia (strain ATCC BAA-245 / DSM 16553 / LMG 16656 / NCTC 13227 / J2315 / CF5610) (Burkholderia cepacia (strain J2315)): aat (B4E8N6; by sequence model)
- Burkholderia cenocepacia (strain HI2424): aat (A0K731; by sequence model)
- Burkholderia lata (strain ATCC 17760 / DSM 23089 / LMG 22485 / NCIMB 9086 / R18194 / 383): aat (Q39GX3; by sequence model)
- Burkholderia multivorans (strain ATCC 17616 / 249): aat (A9AJ16; by sequence model)
- Burkholderia orbicola (strain AU 1054): aat (Q1BWM2; by sequence model)
- Burkholderia orbicola (strain MC0-3): aat (B1K0S6; by sequence model)
- Burkholderia pseudomallei (strain 1106a): aat (A3NUS3; by sequence model)
- Burkholderia pseudomallei (strain 668): aat (A3N927; by sequence model)
- Burkholderia pseudomallei (strain K96243): aat (Q63TV3; by sequence model)
- Burkholderia thailandensis (strain ATCC 700388 / DSM 13276 / CCUG 48851 / CIP 106301 / E264): aat (Q2SVM1; by sequence model)
- Burkholderia vietnamiensis (strain G4 / LMG 22486) (Burkholderia cepacia (strain R1808)): aat (A4JE24; by sequence model)
- Campylobacter jejuni (strain RM1221): aat (Q5HTZ5; by sequence model)
- Campylobacter jejuni subsp. doylei (strain ATCC BAA-1458 / RM4099 / 269.97): aat (A7H2P8; by sequence model)
- Campylobacter jejuni subsp. jejuni serotype O:2 (strain ATCC 700819 / NCTC 11168): aat (Q9PNI5; by sequence model)
- Campylobacter jejuni subsp. jejuni serotype O:23/36 (strain 81-176): aat (A1W096; by sequence model)
- Campylobacter jejuni subsp. jejuni serotype O:6 (strain 81116 / NCTC 11828): aat (A8FMG2; by sequence model)
- Campylobacter lari (strain RM2100 / D67 / ATCC BAA-1060): aat (B9KCU7; by sequence model)
- Caulobacter sp. (strain K31): aat (B0SXA5; by sequence model)
- Caulobacter vibrioides (strain ATCC 19089 / CIP 103742 / CB 15) (Caulobacter crescentus): aat (Q9A741; by sequence model)
- Caulobacter vibrioides (strain NA1000 / CB15N) (Caulobacter crescentus): aat (B8GWN5; by sequence model)
- Cellvibrio japonicus (strain Ueda107) (Pseudomonas fluorescens subsp. cellulosa): aat (B3PL51; by sequence model)
- Cereibacter sphaeroides (strain ATCC 17023 / DSM 158 / JCM 6121 / CCUG 31486 / LMG 2827 / NBRC 12203 / NCIMB 8253 / ATH 2.4.1.) (Rhodobacter sphaeroides): aat (Q3J1H1; by sequence model)
- Cereibacter sphaeroides (strain ATCC 17025 / ATH 2.4.3) (Rhodobacter sphaeroides): aat (A4WSI3; by sequence model)
- Cereibacter sphaeroides (strain ATCC 17029 / ATH 2.4.9) (Rhodobacter sphaeroides): aat (A3PKR6; by sequence model)
- Cereibacter sphaeroides (strain KD131 / KCTC 12085) (Rhodobacter sphaeroides): aat (B9KJU5; by sequence model)
- Chelativorans sp. (strain BNC1): aat (Q11HL3; by sequence model)
- Chlorobaculum parvum (strain DSM 263 / NCIMB 8327) (Chlorobium vibrioforme subsp. thiosulfatophilum): aat (B3QQ80; by sequence model)
- Chlorobaculum tepidum (strain ATCC 49652 / DSM 12025 / NBRC 103806 / TLS) (Chlorobium tepidum): aat (Q8KFI0; by sequence model)
- Chlorobium limicola (strain DSM 245 / NBRC 103803 / 6330): aat (B3EGK5; by sequence model)
- Chlorobium luteolum (strain DSM 273 / BCRC 81028 / 2530) (Pelodictyon luteolum): aat (Q3B5N7; by sequence model)
- Chlorobium phaeobacteroides (strain DSM 266 / SMG 266 / 2430): aat (A1BEA5; by sequence model)
- Christiangramia forsetii (strain DSM 17595 / CGMCC 1.15422 / KT0803) (Gramella forsetii): aat (A0M5U1; by sequence model)
- Chromobacterium violaceum (strain ATCC 12472 / DSM 30191 / JCM 1249 / CCUG 213 / NBRC 12614 / NCIMB 9131 / NCTC 9757 / MK): aat (Q7NX31; by sequence model)
- Chromohalobacter israelensis (strain ATCC BAA-138 / DSM 3043 / CIP 106854 / NCIMB 13768 / 1H11) (Chromohalobacter salexigens): aat (Q1QUS4; by sequence model)
- Citrobacter koseri (strain ATCC BAA-895 / CDC 4225-83 / SGSC4696): aat (A8AIJ8; by sequence model)
- Colwellia psychrerythraea (strain 34H / ATCC BAA-681) (Vibrio psychroerythus): aat (Q480P4; by sequence model)
- Cupriavidus metallidurans (strain ATCC 43123 / DSM 2839 / NBRC 102507 / CH34) (Ralstonia metallidurans): aat (Q1LP24; by sequence model)
- Cupriavidus necator (strain ATCC 17699 / DSM 428 / KCTC 22496 / NCIMB 10442 / H16 / Stanier 337) (Ralstonia eutropha): aat (Q0KBT2; by sequence model)
- Cupriavidus pinatubonensis (strain JMP 134 / LMG 1197) (Cupriavidus necator (strain JMP 134)): aat (Q472J4; by sequence model)
- Cupriavidus taiwanensis (strain DSM 17343 / BCRC 17206 / CCUG 44338 / CIP 107171 / LMG 19424 / R1) (Ralstonia taiwanensis (strain LMG 19424)): aat (B3R4T2; by sequence model)
- Dechloromonas aromatica (strain RCB): aat (Q47GS9; by sequence model)
- Deinococcus radiodurans (strain ATCC 13939 / DSM 20539 / JCM 16871 / CCUG 27074 / LMG 4051 / NBRC 15346 / NCIMB 9279 / VKM B-1422 / R1): aat (Q9RTP4; by sequence model)
- Desulfatibacillum aliphaticivorans: aat (B8FGA1; by sequence model)
- Desulforapulum autotrophicum (strain ATCC 43914 / DSM 3382 / VKM B-1955 / HRM2) (Desulfobacterium autotrophicum): aat (C0QI26; by sequence model)
- Desulfotalea psychrophila (strain LSv54 / DSM 12343): aat (Q6ALZ3; by sequence model)
- Dinoroseobacter shibae (strain DSM 16493 / NCIMB 14021 / DFL 12): aat (A8LJB4; by sequence model)
- Ectopseudomonas mendocina (strain ymp) (Pseudomonas mendocina): aat (A4XUY0; by sequence model)
- Edwardsiella ictaluri (strain 93-146): aat (C5BE98; by sequence model)
- Enterobacter sp. (strain 638): aat (A4W8Q9; by sequence model)
- Erwinia tasmaniensis (strain DSM 17950 / CFBP 7177 / CIP 109463 / NCPPB 4357 / Et1/99): aat (B2VC63; by sequence model)
- Escherichia coli (strain 55989 / EAEC): aat (B7LD77; by sequence model)
- Escherichia coli (strain ATCC 8739 / DSM 1576 / NBRC 3972 / NCIMB 8545 / WDCM 00012 / Crooks): aat (B1IWN8; by sequence model)
- Escherichia coli (strain K12 / DH10B): aat (B1X825; by sequence model)
- Escherichia coli (strain K12 / MC4100 / BW2952): aat (C4ZQ11; by sequence model)
- Escherichia coli (strain K12): aat (P0A8P1)
- Escherichia coli (strain SE11): aat (B6I8V6; by sequence model)
- Escherichia coli (strain SMS-3-5 / SECEC): aat (B1LJX9; by sequence model)
- Escherichia coli (strain UTI89 / UPEC): aat (Q1RE29; by sequence model)
- Escherichia coli O127:H6 (strain E2348/69 / EPEC): aat (B7UMX6; by sequence model)
- Escherichia coli O139:H28 (strain E24377A / ETEC): aat (A7ZJV2; by sequence model)
- Escherichia coli O157:H7: aat (Q8X5I5; by sequence model)
- Escherichia coli O157:H7 (strain EC4115 / EHEC): aat (B5YT20; by sequence model)
- Escherichia coli O17:K52:H18 (strain UMN026 / ExPEC): aat (B7NAN6; by sequence model)
- Escherichia coli O1:K1 / APEC: aat (A1A9C8; by sequence model)
- Escherichia coli O45:K1 (strain S88 / ExPEC): aat (B7MHJ7; by sequence model)
- Escherichia coli O6:H1 (strain CFT073 / ATCC 700928 / UPEC): aat (Q8FJD1; by sequence model)
- Escherichia coli O6:K15:H31 (strain 536 / UPEC): aat (Q0TJG5; by sequence model)
- Escherichia coli O7:K1 (strain IAI39 / ExPEC): aat (B7NM92; by sequence model)
- Escherichia coli O8 (strain IAI1): aat (B7M813; by sequence model)
- Escherichia coli O81 (strain ED1a): aat (B7MRU8; by sequence model)
- Escherichia coli O9:H4 (strain HS): aat (A7ZYI8; by sequence model)
- Escherichia fergusonii (strain ATCC 35469 / DSM 13698 / CCUG 18766 / IAM 14443 / JCM 21226 / LMG 7866 / NBRC 102419 / NCTC 12128 / CDC 0568-73): aat (B7LN53; by sequence model)
- Flavobacterium johnsoniae (strain ATCC 17061 / DSM 2064 / JCM 8514 / BCRC 14874 / CCUG 350202 / NBRC 14942 / NCIMB 11054 / UW101) (Cytophaga johnsonae): aat (A5FJI6; by sequence model)
- Flavobacterium psychrophilum (strain ATCC 49511 / DSM 21280 / CIP 103535 / JIP02/86): aat (A6H233; by sequence model)
- Gillisella ampelina (strain ATCC BAA-846 / DSM 112012 / S4) (Agrobacterium vitis): aat (B9JVK2; by sequence model)
- Gloeobacter violaceus (strain ATCC 29082 / PCC 7421): aat (Q7NLT7; by sequence model)
- Gloeothece citriformis (strain PCC 7424) (Cyanothece sp. (strain PCC 7424)): aat (B7K8N3; by sequence model)
- Gluconobacter oxydans (strain 621H) (Gluconobacter suboxydans): aat (Q5FQE8; by sequence model)
- Hahella chejuensis (strain KCTC 2396): aat (Q2SJK8; by sequence model)
- Halorhodospira halophila (strain DSM 244 / SL1) (Ectothiorhodospira halophila (strain DSM 244 / SL1)): aat (A1WWV2; by sequence model)
- Hamiltonella defensa subsp. Acyrthosiphon pisum (strain 5AT): aat (C4K842; by sequence model)
- Herminiimonas arsenicoxydans: aat (A4G7T5; by sequence model)
- Herpetosiphon aurantiacus (strain ATCC 23779 / DSM 785 / 114-95): aat (A9B6X1; by sequence model)
- Hydrogenovibrio crunogenus (strain DSM 25203 / XCL-2) (Thiomicrospira crunogena): aat (Q31GL4; by sequence model)
- Hyphomonas neptunium (strain ATCC 15444): aat (Q0BZZ7; by sequence model)
- Idiomarina loihiensis (strain ATCC BAA-735 / DSM 15497 / L2-TR): aat (Q5R0B5; by sequence model)
- Jannaschia sp. (strain CCS1): aat (Q28NS8; by sequence model)
- Janthinobacterium sp. (strain Marseille) (Minibacterium massiliensis): aat (A6T104; by sequence model)
- Klebsiella pneumoniae subsp. pneumoniae (strain ATCC 700721 / MGH 78578): aat (A6T6Y2; by sequence model)
- Klebsiella variicola (strain 342) (Klebsiella pneumoniae): aat (B5XYA8; by sequence model)
- Laribacter hongkongensis (strain HLHK9): aat (C1D7I2; by sequence model)
- Lawsonia intracellularis (strain PHE/MN1-00): aat (Q1MQQ4; by sequence model)
- Legionella pneumophila (strain Corby): aat (A5ICS3; by sequence model)
- Legionella pneumophila (strain Lens): aat (Q5WVS9; by sequence model)
- Legionella pneumophila (strain Paris): aat (Q5X4E4; by sequence model)
- Legionella pneumophila subsp. pneumophila (strain Philadelphia 1 / ATCC 33152 / DSM 7513): aat (Q5ZUM5; by sequence model)
- Leptospira borgpetersenii serovar Hardjo-bovis (strain JB197): aat (Q04W85; by sequence model)
- Leptospira borgpetersenii serovar Hardjo-bovis (strain L550): aat (Q056R5; by sequence model)
- Leptospira interrogans serogroup Icterohaemorrhagiae serovar Lai (strain 56601): aat (Q8F9T2; by sequence model)
- Leptospira interrogans serogroup Icterohaemorrhagiae serovar copenhageni (strain Fiocruz L1-130): aat (Q72W44; by sequence model)
- Leptothrix cholodnii (strain ATCC 51168 / LMG 8142 / SP-6) (Leptothrix discophora (strain SP-6)): aat (B1Y1E6; by sequence model)
- Magnetococcus marinus (strain ATCC BAA-1437 / JCM 17883 / MC-1): aat (A0LCQ7; by sequence model)
- Maricaulis maris (strain MCS10) (Caulobacter maris): aat (Q0AQ81; by sequence model)
- Maridesulfovibrio salexigens (strain ATCC 14822 / DSM 2638 / NCIMB 8403 / VKM B-1763) (Desulfovibrio salexigens): aat (C6BTW3; by sequence model)
- Mesorhizobium japonicum (strain LMG 29417 / CECT 9101 / MAFF 303099) (Mesorhizobium loti (strain MAFF 303099)): aat (Q98NC4; by sequence model)
- Methylibium petroleiphilum (strain ATCC BAA-1232 / LMG 22953 / PM1): aat (A2SFU2; by sequence model)
- Methylococcus capsulatus (strain ATCC 33009 / NCIMB 11132 / Bath): aat (Q607G8; by sequence model)
- Myxococcus xanthus (strain DK1622): aat (Q1DCQ5; by sequence model)
- Neisseria gonorrhoeae (strain ATCC 700825 / FA 1090): aat (Q5F5Z0; by sequence model)
- Neisseria gonorrhoeae (strain NCCP11945): aat (B4RR38; by sequence model)
- Neisseria meningitidis serogroup A / serotype 4A (strain DSM 15465 / Z2491): aat (Q9JX50; by sequence model)
- Neisseria meningitidis serogroup B (strain ATCC BAA-335 / MC58): aat (Q9K1E9; by sequence model)
- Neisseria meningitidis serogroup C (strain 053442): aat (A9M3H4; by sequence model)
- Neisseria meningitidis serogroup C / serotype 2a (strain ATCC 700532 / DSM 15464 / FAM18): aat (A1KRN6; by sequence model)
- Nitratidesulfovibrio vulgaris (strain ATCC 29579 / DSM 644 / CCUG 34227 / NCIMB 8303 / VKM B-1760 / Hildenborough) (Desulfovibrio vulgaris): aat (Q72BN2; by sequence model)
- Nitratidesulfovibrio vulgaris (strain DP4) (Desulfovibrio vulgaris): aat (A1VDN2; by sequence model)
- Nitrobacter hamburgensis (strain DSM 10229 / NCIMB 13809 / X14): aat (Q1QLB2; by sequence model)
- Nitrobacter winogradskyi (strain ATCC 25391 / DSM 10237 / CIP 104748 / NCIMB 11846 / Nb-255): aat (Q3SRS3; by sequence model)
- Nitrosococcus oceani (strain ATCC 19707 / BCRC 17464 / JCM 30415 / NCIMB 11848 / C-107): aat (Q3J7Z7; by sequence model)
- Nitrosomonas europaea (strain ATCC 19718 / CIP 103999 / KCTC 2705 / NBRC 14298): aat (Q82ST5; by sequence model)
- Nitrosomonas eutropha (strain DSM 101675 / C91 / Nm57): aat (Q0AIB2; by sequence model)
- Nitrosospira multiformis (strain ATCC 25196 / NCIMB 11849 / C 71): aat (Q2Y5H5; by sequence model)
- Nostoc punctiforme (strain ATCC 29133 / PCC 73102): aat (B2J6L3; by sequence model)
- Nostoc sp. (strain PCC 7120 / SAG 25.82 / UTEX 2576): aat (Q8YQ68; by sequence model)
- Novosphingobium aromaticivorans (strain ATCC 700278 / DSM 12444 / CCUG 56034 / CIP 105152 / NBRC 16084 / F199): aat (Q2GA52; by sequence model)
- Oleidesulfovibrio alaskensis (strain ATCC BAA-1058 / DSM 17464 / G20) (Desulfovibrio alaskensis): aat (Q30ZK1; by sequence model)
- Paraburkholderia phymatum (strain DSM 17167 / CIP 108236 / LMG 21445 / STM815) (Burkholderia phymatum): aat (B2JKL7; by sequence model)
- Paraburkholderia phytofirmans (strain DSM 17436 / LMG 22146 / PsJN) (Burkholderia phytofirmans): aat (B2T3H9; by sequence model)
- Paraburkholderia xenovorans (strain LB400): aat (Q13ZM1; by sequence model)
- Paracoccus denitrificans (strain Pd 1222): aat (A1B1I1; by sequence model)
- Paramagnetospirillum magneticum (strain ATCC 700264 / AMB-1) (Magnetospirillum magneticum): aat (Q2W3N1; by sequence model)
- Pectobacterium atrosepticum (strain SCRI 1043 / ATCC BAA-672) (Erwinia carotovora subsp. atroseptica): aat (Q6D3U2; by sequence model)
- Pectobacterium carotovorum subsp. carotovorum (strain PC1): aat (C6DF46; by sequence model)
- Pelodictyon phaeoclathratiforme (strain DSM 5477 / BU-1): aat (B4SDP5; by sequence model)
- Phenylobacterium zucineum (strain HLK1): aat (B4RCS6; by sequence model)
- Photobacterium profundum (strain SS9): aat (Q6LT10; by sequence model)
- Photorhabdus laumondii subsp. laumondii (strain DSM 15139 / CIP 105565 / TT01) (Photorhabdus luminescens subsp. laumondii): aat (Q7N6F5; by sequence model)
- Polaromonas sp. (strain JS666 / ATCC BAA-500): aat (Q12B43; by sequence model)
- Prosthecochloris aestuarii (strain DSM 271 / SK 413): aat (B4S3F9; by sequence model)
- Proteus mirabilis (strain HI4320): aat (B4EV85; by sequence model)
- Pseudoalteromonas atlantica (strain T6c / ATCC BAA-1087): aat (Q15TA1; by sequence model)
- Pseudoalteromonas translucida (strain TAC 125): aat (Q3IH36; by sequence model)
- Pseudomonas aeruginosa (strain ATCC 15692 / DSM 22644 / CIP 104116 / JCM 14847 / LMG 12228 / 1C / PRS 101 / PAO1): aat (Q9I0M1; by sequence model)
- Pseudomonas aeruginosa (strain LESB58): aat (B7UV24; by sequence model)
- Pseudomonas aeruginosa (strain UCBPP-PA14): aat (Q02NA9; by sequence model)
- Pseudomonas entomophila (strain DSM 28517 / CCUG 61470 / CECT 7985 / L48): aat (Q1IBD5; by sequence model)
- Pseudomonas fluorescens (strain ATCC BAA-477 / NRRL B-23932 / Pf-5): aat (Q4K9V1; by sequence model)
- Pseudomonas fluorescens (strain Pf0-1): aat (Q3KA79; by sequence model)
- Pseudomonas fluorescens (strain SBW25): aat (C3JY59; by sequence model)
- Pseudomonas paraeruginosa (strain DSM 24068 / PA7) (Pseudomonas aeruginosa (strain PA7)): aat (A6V4G9; by sequence model)
- Pseudomonas putida (strain ATCC 47054 / DSM 6125 / CFBP 8728 / NCIMB 11950 / KT2440): aat (Q88FS7; by sequence model)
- Pseudomonas putida (strain ATCC 700007 / DSM 6899 / JCM 31910 / BCRC 17059 / LMG 24140 / F1): aat (A5W1H1; by sequence model)
- Pseudomonas putida (strain GB-1): aat (B0KLX3; by sequence model)
- Pseudomonas putida (strain W619): aat (B1JBE5; by sequence model)
- Pseudomonas savastanoi pv. phaseolicola (strain 1448A / Race 6) (Pseudomonas syringae pv. phaseolicola (strain 1448A / Race 6)): aat (Q48H69; by sequence model)
- Pseudomonas syringae pv. syringae (strain B728a): aat (Q4ZRL0; by sequence model)
- Pseudomonas syringae pv. tomato (strain ATCC BAA-871 / DC3000): aat (Q87ZS4; by sequence model)
- Psychrobacter arcticus (strain DSM 17307 / VKM B-2377 / 273-4): aat (Q4FUQ3; by sequence model)
- Psychrobacter cryohalolentis (strain ATCC BAA-1226 / DSM 17306 / VKM B-2378 / K5): aat (Q1QDP2; by sequence model)
- Psychromonas ingrahamii (strain DSM 17664 / CCUG 51855 / 37): aat (A1SWY4; by sequence model)
- Ralstonia nicotianae (strain ATCC BAA-1114 / GMI1000) (Ralstonia solanacearum): aat (Q8XYY9; by sequence model)
- Ralstonia pickettii (strain 12J): aat (B2UFW4; by sequence model)
- Rhizobium etli (strain ATCC 51251 / DSM 11541 / JCM 21823 / NBRC 15573 / CFN 42): aat (Q2K927; by sequence model)
- Rhizobium etli (strain CIAT 652): aat (B3PXY4; by sequence model)
- Rhizobium johnstonii (strain DSM 114642 / LMG 32736 / 3841) (Rhizobium leguminosarum bv. viciae): aat (Q1MHI4; by sequence model)
- Rhizobium leguminosarum bv. trifolii (strain WSM2304): aat (B5ZMK3; by sequence model)
- Rhizobium meliloti (strain 1021) (Ensifer meliloti) (Sinorhizobium meliloti): aat (Q92QK2; by sequence model)
- Rhizobium rhizogenes (strain K84 / ATCC BAA-868) (Agrobacterium radiobacter): aat (B9JDP1; by sequence model)
- Rhizorhabdus wittichii (strain DSM 6014 / CCUG 31198 / JCM 15750 / NBRC 105917 / EY 4224 / RW1) (Sphingomonas wittichii): aat (A5V9E5; by sequence model)
- Rhodopseudomonas palustris (strain ATCC BAA-98 / CGA009): aat (Q6N734; by sequence model)
- Rhodopseudomonas palustris (strain BisA53): aat (Q07MA3; by sequence model)
- Rhodopseudomonas palustris (strain BisB18): aat1 (Q213K6; by sequence model)
- Rhodopseudomonas palustris (strain BisB5): aat (Q137T4; by sequence model)
- Rhodopseudomonas palustris (strain HaA2): aat (Q2IVN3; by sequence model)
- Rhodopseudomonas palustris (strain TIE-1): aat (B3QH27; by sequence model)
- Rhodospirillum rubrum (strain ATCC 11170 / ATH 1.1.1 / DSM 467 / LMG 4362 / NCIMB 8255 / S1): aat (Q2RRK9; by sequence model)
- Roseobacter denitrificans (strain ATCC 33942 / OCh 114) (Erythrobacter sp. (strain OCh 114)) (Roseobacter denitrificans): aat (Q165G5; by sequence model)
- Rubrobacter xylanophilus (strain DSM 9941 / JCM 11954 / NBRC 16129 / PRD-1): aat (Q1AX36; by sequence model)
- Ruegeria pomeroyi (strain ATCC 700808 / DSM 15171 / DSS-3) (Silicibacter pomeroyi): aat (Q5LUP4; by sequence model)
- Ruegeria sp. (strain TM1040) (Silicibacter sp.): aat (Q1GGG4; by sequence model)
- Saccharophagus degradans (strain 2-40 / ATCC 43961 / DSM 17024): aat (Q21K28; by sequence model)
- Salinibacter ruber (strain DSM 13855 / M31): aat (Q2S4B9; by sequence model)
- Salmonella agona (strain SL483): aat (B5F138; by sequence model)
- Salmonella arizonae (strain ATCC BAA-731 / CDC346-86 / RSK2980): aat (A9MHZ9; by sequence model)
- Salmonella choleraesuis (strain SC-B67): aat (Q57R46; by sequence model)
- Salmonella dublin (strain CT_02021853): aat (B5FQ28; by sequence model)
- Salmonella enteritidis PT4 (strain P125109): aat (B5QYN6; by sequence model)
- Salmonella gallinarum (strain 287/91 / NCTC 13346): aat (B5R8H3; by sequence model)
- Salmonella heidelberg (strain SL476): aat (B4TD16; by sequence model)
- Salmonella newport (strain SL254): aat (B4T119; by sequence model)
- Salmonella paratyphi A (strain AKU_12601): aat (B5BBS0; by sequence model)
- Salmonella paratyphi A (strain ATCC 9150 / SARB42): aat (Q5PGJ6; by sequence model)
- Salmonella paratyphi B (strain ATCC BAA-1250 / SPB7): aat (A9N7Y5; by sequence model)
- Salmonella paratyphi C (strain RKS4594): aat (C0PXS2; by sequence model)
- Salmonella schwarzengrund (strain CVM19633): aat (B4TRR7; by sequence model)
- Salmonella typhi: aat (P67614; by sequence model)
- Salmonella typhimurium (strain LT2 / SGSC1412 / ATCC 700720): aat (P67613; by sequence model)
- Serratia proteamaculans (strain 568): aat (A8GCE0; by sequence model)
- Shewanella amazonensis (strain ATCC BAA-1098 / SB2B): aat (A1S7A2; by sequence model)
- Shewanella baltica (strain OS155 / ATCC BAA-1091): aat (A3D5E9; by sequence model)
- Shewanella baltica (strain OS185): aat (A6WP60; by sequence model)
- Shewanella baltica (strain OS195): aat (A9L4G0; by sequence model)
- Shewanella baltica (strain OS223): aat (B8E954; by sequence model)
- Shewanella denitrificans (strain OS217 / ATCC BAA-1090 / DSM 15013): aat (Q12N55; by sequence model)
- Shewanella frigidimarina (strain NCIMB 400): aat (Q081G8; by sequence model)
- Shewanella halifaxensis (strain HAW-EB4): aat (B0TQ11; by sequence model)
- Shewanella loihica (strain ATCC BAA-1088 / PV-4): aat (A3QD88; by sequence model)
- Shewanella oneidensis (strain ATCC 700550 / JCM 31522 / CIP 106686 / LMG 19005 / NCIMB 14063 / MR-1): aat (Q8EDW8; by sequence model)
- Shewanella pealeana (strain ATCC 700345 / ANG-SQ1): aat (A8H5L2; by sequence model)
- Shewanella piezotolerans (strain WP3 / JCM 13877): aat (B8CLI5; by sequence model)
- Shewanella putrefaciens (strain CN-32 / ATCC BAA-453): aat (A4Y7L2; by sequence model)
- Shewanella sediminis (strain HAW-EB3): aat (A8FUH7; by sequence model)
- Shewanella sp. (strain ANA-3): aat (A0KW20; by sequence model)
- Shewanella sp. (strain MR-4): aat (Q0HJP0; by sequence model)
- Shewanella sp. (strain MR-7): aat (Q0HVY6; by sequence model)
- Shewanella sp. (strain W3-18-1): aat (A1RIX6; by sequence model)
- Shewanella woodyi (strain ATCC 51908 / MS32): aat (B1KIC1; by sequence model)
- Shigella boydii serotype 18 (strain CDC 3083-94 / BS512): aat (B2TUJ4; by sequence model)
- Shigella boydii serotype 4 (strain Sb227): aat (Q323L8; by sequence model)
- Shigella dysenteriae serotype 1 (strain Sd197): aat (Q32E04; by sequence model)
- Shigella flexneri: aat (P0A8P2)
- Shigella flexneri serotype 5b (strain 8401): aat (Q0T8P1; by sequence model)
- Shigella sonnei (strain Ss046): aat (Q3Z3N5; by sequence model)
- Sinorhizobium fredii (strain NBRC 101917 / NGR234): aat (C3MAB3; by sequence model)
- Sinorhizobium medicae (strain WSM419) (Ensifer medicae): aat (A6U825; by sequence model)
- Solidesulfovibrio magneticus (strain ATCC 700980 / DSM 13731 / RS-1) (Desulfovibrio magneticus): aat (C4XT58; by sequence model)
- Stutzerimonas stutzeri (strain A1501) (Pseudomonas stutzeri): aat (A4VLV3; by sequence model)
- Sulfurimonas denitrificans (strain ATCC 33889 / DSM 1251) (Thiomicrospira denitrificans (strain ATCC 33889 / DSM 1251)): aat (Q30TE4; by sequence model)
- Synechococcus sp. (strain JA-2-3B'a(2-13)) (Cyanobacteria bacterium Yellowstone B-Prime): aat (Q2JMZ3; by sequence model)
- Synechococcus sp. (strain JA-3-3Ab) (Cyanobacteria bacterium Yellowstone A-Prime): aat (Q2JWL1; by sequence model)
- Synechocystis sp. (strain ATCC 27184 / PCC 6803 / Kazusa): aat (P73571; by sequence model)
- Syntrophobacter fumaroxidans (strain DSM 10017 / MPOB): aat (A0LE95; by sequence model)
- Syntrophotalea carbinolica (strain DSM 2380 / NBRC 103641 / GraBd1) (Pelobacter carbinolicus): aat (Q3A2A9; by sequence model)
- Syntrophus aciditrophicus (strain SB): aat (Q2LQL0; by sequence model)
- Teredinibacter turnerae (strain ATCC 39867 / T7901): aat (C5BIJ8; by sequence model)
- Thermodesulfovibrio yellowstonii (strain ATCC 51303 / DSM 11347 / YP87): aat (B5YGC5; by sequence model)
- Thermosynechococcus vestitus (strain NIES-2133 / IAM M-273 / BP-1): aat (Q8DKJ8; by sequence model)
- Thiobacillus denitrificans (strain ATCC 25259 / T1): aat (Q3SH93; by sequence model)
- Tolumonas auensis (strain DSM 9187 / NBRC 110442 / TA 4): aat (C4L944; by sequence model)
- Trichormus variabilis (strain ATCC 29413 / PCC 7937) (Anabaena variabilis): aat (Q3MCD0; by sequence model)
- Vibrio atlanticus (strain LGP32) (Vibrio splendidus (strain Mel32)): aat (B7VM36; by sequence model)
- Vibrio campbellii (strain ATCC BAA-1116): aat (A7N1L9; by sequence model)
- Vibrio cholerae serotype O1 (strain ATCC 39315 / El Tor Inaba N16961): aat (Q9KRA7; by sequence model)
- Vibrio cholerae serotype O1 (strain ATCC 39541 / Classical Ogawa 395 / O395): aat (A5F7F1; by sequence model)
- Vibrio cholerae serotype O1 (strain M66-2): aat (C3LN57; by sequence model)
- Vibrio parahaemolyticus serotype O3:K6 (strain RIMD 2210633): aat (Q87QY1; by sequence model)
- Vibrio vulnificus (strain CMCP6): aat (Q1RS89)
- Wolinella succinogenes (strain ATCC 29543 / DSM 1740 / CCUG 13145 / JCM 31913 / LMG 7466 / NCTC 11488 / FDC 602W) (Vibrio succinogenes): aat (Q7MAC4; by sequence model)
- Xanthomonas campestris pv. campestris (strain 8004): aat (Q4UUK2; by sequence model)
- Xanthomonas campestris pv. campestris (strain ATCC 33913 / DSM 3586 / NCPPB 528 / LMG 568 / P 25): aat (Q8P996; by sequence model)
- Xanthomonas campestris pv. campestris (strain B100): aat (B0RT37; by sequence model)
- Xanthomonas citri pv. citri (strain 306): aat (Q8PL03; by sequence model)
- Xanthomonas euvesicatoria pv. vesicatoria (strain 85-10) (Xanthomonas campestris pv. vesicatoria): aat (Q3BTY0; by sequence model)
- Xanthomonas oryzae pv. oryzae (strain KACC10331 / KXO85): aat (Q5GZR6; by sequence model)
- Xanthomonas oryzae pv. oryzae (strain MAFF 311018): aat (Q2P2R2; by sequence model)
- Xylella fastidiosa (strain 9a5c): aat (Q9PDD3; by sequence model)
- Xylella fastidiosa (strain M12): aat (B0U6R3; by sequence model)
- Xylella fastidiosa (strain M23): aat (B2I9Y3; by sequence model)
- Xylella fastidiosa (strain Temecula1 / ATCC 700964): aat (Q87DL5; by sequence model)
- Yersinia enterocolitica serotype O:8 / biotype 1B (strain NCTC 13174 / 8081): aat (A1JMD2; by sequence model)
- Yersinia pestis: aat (Q8ZGD2; by sequence model)
- Yersinia pestis (strain Pestoides F): aat (A4TN37; by sequence model)
- Yersinia pestis bv. Antiqua (strain Angola): aat (A9R4Y8; by sequence model)
- Yersinia pestis bv. Antiqua (strain Antiqua): aat (Q1CA93; by sequence model)
- Yersinia pestis bv. Antiqua (strain Nepal516): aat (Q1CGE3; by sequence model)
- Yersinia pseudotuberculosis serotype I (strain IP32953): aat (Q66CK7; by sequence model)
- Yersinia pseudotuberculosis serotype IB (strain PB1/+): aat (B2KA03; by sequence model)
- Yersinia pseudotuberculosis serotype O:1b (strain IP 31758): aat (A7FJZ0; by sequence model)
- Yersinia pseudotuberculosis serotype O:3 (strain YPIII): aat (B1JRF9; by sequence model)
- Zymomonas mobilis subsp. mobilis (strain ATCC 31821 / ZM4 / CP4): aat (Q5NP09; by sequence model)

Literature: PMID:4587124, PMID:8331068, PMID:7657641, PMID:4909560, PMID:1962196, PMID:4894363

Enzyme classification: EC 2.3.2.6, lysine/arginine leucyltransferase
Gene Ontology function: GO:0008914 leucyl-tRNA--protein transferase activity
Cross-references: EcoCyc RXN-17846; MetaCyc RXN-17846; KEGG R11444
Rhea entry RHEA:50416.
